Ortholog: N-acetylmuramate 1-kinase
KEGG ortholog K07102
Symbol: amgK
EC: 2.7.1.221

Reactions catalysed:
- N-Acetyl-D-glucosamine + ATP <=> N-Acetyl-alpha-D-glucosamine 1-phosphate + ADP (R08968)
- N-Acetylmuramate + ATP <=> N-Acetylmuramic acid alpha-1-phosphate + ADP (R11024)

Pathways:
- Amino sugar and nucleotide sugar metabolism (map00520)
- Metabolic pathways (map01100)
- Biosynthesis of nucleotide sugars (map01250)

Modules:
- UDP-MurNAc biosynthesis, anhMurNAc => UDP-MurNAc (M00996)

Functional classification:
- Enzymes > 2. Transferases > 2.7  Transferring phosphorus-containing groups > 2.7.1  Phosphotransferases with an alcohol group as acceptor > 2.7.1.221  N-acetylmuramate 1-kinase

Genes in model organisms:
- Pseudomonas aeruginosa PAO1: PA0596

Cross-references:
- COG: COG3178

References:
- Gisin J et al. A cell wall recycling shortcut that bypasses peptidoglycan de novo biosynthesis. Nat Chem Biol 9:491-3 (2013) doi:10.1038/nchembio.1289
